Serpinb9: innate immunity interactions
Curated in InnateDB. Organism: Mus musculus.

- GZMB interacts with Serpinb9 (physical association). comigration in sds page, PMID 9182575; comigration in sds page, PMID 16405655
- Serpinb9 interacts with Gzmb (physical association). comigration in gel electrophoresis, splenocyte, PMID 17116752; comigration in sds page, PMID 16405655
- Serpinb9 interacts with Gzmb (physical association; Gzmb dna). comigration in gel electrophoresis, splenocyte, PMID 17116752; comigration in sds page, PMID 16405655
- Stat4 interacts with Serpinb9 (transcriptional regulation; Serpinb9 dna). chromatin immunoprecipitation array, CD4-positive helper T cell, PMID 19710469